Relations of Homo sapiens IRS1 in Comparative Toxicogenomics Database, through Pathway Commons
Gene-to-gene relations here were derived automatically, often by joining two papers through a shared chemical. They need not mean that one gene acts on the other.

IRS1 catalyses a step that precedes the step catalysed by ABCA1 [PMID 10591678, 20372816]; ABCG1 [PMID 10591678, 20372816]; AGT [PMID 10591678, 16003179]; APOA1 [PMID 10591678, 12531903, 20056921]; CES1 [PMID 8049197, 10591678, 11015575, 12773168]; CYP11A1 [PMID 10591678, 10888668, 11226075, 16054388, 16199348, 19900470]; CYP27A1 [PMID 8078928, 8443234, 8496670, 9215552, 9660774, 10591678 and 9 more]; CYP3A4 [PMID 10591678]; CYP46A1 [PMID 10591678, 14640697, 19286353]; CYP7A1 [PMID 1175606, 7925343, 10591678, 11013305, 12700418, 15696852]; FGFR4 [PMID 10591678, 15750181]; LCAT [PMID 4847537, 10591678]; LPL [PMID 10591678, 15910848]; NPC1 [PMID 10591678, 16174794]; PPARD [PMID 10591678, 29289645]; TMEM97 [PMID 10591678, 18070364].
IRS1 changes the state of AKT1 [PMID 1374684, 1381348, 2466336, 2833705, 7543144, 7624799 and 116 more]; CASP3 [PMID 10591678, 28275691, 35385781]; CLEC4E [PMID 10591678, 26296894]; GHRL [PMID 10591678, 15998659]; INS [PMID 10430617]; NR1I3 [PMID 10591678, 16051528]; PPARA [PMID 10591678, 11779144]; PPY [PMID 10591678, 15998659]; PTK2 [PMID 10591678, 35385781]; PYY [PMID 10591678, 15998659]; RXRA [PMID 10591678, 11779144]; SREBF1 [PMID 10591678, 27324795]; SREBF2 [PMID 10591678, 27324795]; VDR [PMID 10591678, 16051528].
IRS1 controls consumption of desmosterol [PMID 10591678].
IRS1 controls production of cholesterol [PMID 10591678]; triglyceride [PMID 10591678].
IRS1 has its expression controlled by EGF [PMID 24758408]; ESR1 [PMID 18310284]; ESR2 [PMID 18310284]; INS [PMID 26364587, 33743404]; MIR143 [PMID 23748240]; MIR191 [PMID 33743404]; NOG [PMID 27188386].
IRS1 has its state changed by ACACB [PMID 33957017]; ADIPOQ [PMID 19081562, 19435893]; AGL [PMID 10430617, 24700805]; AHR [PMID 8738555, 10430617]; AKR1C3 [PMID 19010312, 19435893, 20036328]; BMP15 [PMID 19435893, 22366471]; BMP2 [PMID 19435893, 23313114]; CGA [PMID 19435893, 19501113, 20378682, 22451503]; CGB3 [PMID 8263139, 18191855, 19368227, 19435893, 20130263, 22429990 and 2 more]; CGB5 [PMID 8263139, 18191855, 19368227, 19435893, 20130263, 22429990 and 2 more]; CGB8 [PMID 8263139, 18191855, 19368227, 19435893, 20130263, 22429990 and 2 more]; COMT [PMID 15288375, 19435893]; CYP19A1 [PMID 9435150, 16024248, 16030167, 16054388, 16569475, 19435893 and 4 more]; CYP1A1 [PMID 19435893, 31374317]; CYP2C19 [PMID 9714305, 19435893]; DEK [PMID 10430617, 28558019]; ESR1 [PMID 10430617, 16061840, 19435893, 31520823]; ESRRA [PMID 19435893, 20351196]; FAM66C [PMID 10430617, 34418280]; FGF21 [PMID 10430617, 15902306]; FGF8 [PMID 19435893]; FGF9 [PMID 19435893, 22798350]; FSHB [PMID 8263139, 17028438, 18535249, 19081562, 19435893, 19501113 and 12 more]; G3BP1 [PMID 10430617, 35945655]; GDF9 [PMID 19435893, 22366471].
IRS1 has its state changed by HNF1B [PMID 10430617, 32623698]; HSD17B1 [PMID 16054388, 18855374, 19435893]; HSD17B12 [PMID 16166196, 17280614, 17641292, 19435893]; HSD17B2 [PMID 16054388, 19435893]; HSD17B4 [PMID 16054388, 19435893]; HSD17B7 [PMID 16054388, 19435893]; IGF1 [PMID 7534289, 7876259, 8530377, 8621590, 9003010, 9480911 and 19 more]; IGF2 [PMID 7876259, 8530377, 9003010, 9553137, 9832424, 9852124 and 7 more]; INS [PMID 3511099, 7956951, 8725009, 8895337, 9589670, 10430617 and 24 more]; IRS2; KCND2 [PMID 10430617, 34418280]; LHB [PMID 8263139, 19394185, 19435893, 23433069]; LPL [PMID 10430617, 20628023]; MIR23B [PMID 10430617, 34418280]; NAMPT [PMID 19435893, 23315983]; NAT2 [PMID 10430617]; NR0B2 [PMID 10430617, 22062806]; NR1I2 [PMID 10430617, 24204015, 26616219]; NUPR1 [PMID 10430617, 16822955]; PKM [PMID 10430617, 22574221]; PON2 [PMID 10430617, 16185677]; PPARA [PMID 10430617, 20404010]; PPARG [PMID 10430617, 32623698]; PRL [PMID 2943108, 12650681, 19435893]; PTEN [PMID 19435893].
IRS1 has its state changed by RBP4 [PMID 10430617, 31228551]; RETN [PMID 10430617, 14671216]; RNASEL [PMID 10430617, 24651439]; SGK2 [PMID 10430617, 24204015]; SLC2A1 [PMID 10430617, 21265952, 23615963]; SLC5A1 [PMID 10430617, 23927891]; SULT1E1 [PMID 19435893]; TGFB1 [PMID 18635743, 19435893]; TNF [PMID 7956951, 10430617, 16030167, 19435893, 20943792]; YWHAZ [PMID 10430617, 35945655].
IRS1 is affected by (+)-catechin [PMID 24262486]; (Z)-ligustilide [PMID 23973442]; 17beta-estradiol [PMID 15072547, 15604210, 15688983, 15949379, 16029874, 17458902 and 6 more]; 2,3,7,8-tetrachlorodibenzodioxine [PMID 9683191, 15688983, 17407152, 21632981]; 3,3',4,4',5-pentachlorobiphenyl [PMID 20959002, 35618242]; 3-methyladenine [PMID 30362509]; 4,4'-sulfonyldiphenol [PMID 31601247]; 8-Br-cAMP [PMID 22079614]; Arsenic [PMID 32525701]; Arsenic Trioxide [PMID 20458559, 30362509]; Copper [PMID 30911355]; Didymin [PMID 30928401]; FR900359 [PMID 37730182]; Glucose [PMID 10430617, 16489446, 24262486, 33957017]; Glyphosate [PMID 31295307]; N-acetyl-L-cysteine [PMID 17458902]; N-methyl-4-phenylpyridinium [PMID 26364587]; Resveratrol [PMID 17550345, 18089832, 18555852, 23810794, 25808216]; Rosiglitazone [PMID 30362509, 31270305]; S-(1,2-dichlorovinyl)-L-cysteine [PMID 35811015]; SB 203580 [PMID 29793316]; Sodium salicylate [PMID 23504962]; Tiron [PMID 17458902]; Vitamin E [PMID 20015448]; Zinc deficiency [PMID 19913001].
IRS1 is affected by afimoxifene [PMID 15072547]; aflatoxin B1 [PMID 22100608, 27153756, 28943387]; all-trans-retinoic acid [PMID 23724009]; anthra[1,9-cd]pyrazol-6(2H)-one [PMID 29793316]; arsenite(3-) [PMID 23974009, 31646340, 31935557]; atrazine [PMID 22378314]; azathioprine [PMID 23958494]; benzo[a]pyrene [PMID 9683191, 19770486, 21569818, 21632981, 26238291, 27901495]; benzo[a]pyrene diol epoxide I [PMID 20382639]; bisphenol A [PMID 16029874, 23810794, 23933164, 26779933, 26923231, 29793316 and 2 more]; bortezomib [PMID 16227402]; cadmium atom [PMID 31646340]; cadmium dichloride [PMID 33129824]; caffeine [PMID 35688186]; calcitriol [PMID 16002434, 26485663]; cannabidiol [PMID 30096889]; carbamazepine [PMID 24752500]; carmustine [PMID 15980968]; chelator [PMID 30911355]; chromium(3+) trichloride [PMID 17965850]; chromium(6+) [PMID 23748240]; cisplatin [PMID 19561079, 27392435]; cobalt dichloride [PMID 19376846]; copper(II) oxide [PMID 22077320]; copper(II) sulfate [PMID 19549813].
IRS1 is affected by coumarin [PMID 35688186]; coumestrol [PMID 18310284]; curcumin [PMID 29793316]; cycloheximide [PMID 15072547]; cyclophosphamide [PMID 16322899]; cyclosporin A [PMID 19770486, 20106945, 21865292]; dexamethasone [PMID 18812026, 19852296, 20032058, 31181236, 32976960, 35148621]; diclofenac [PMID 24752500, 26934552]; dicrotophos [PMID 28302478]; dorsomorphin [PMID 27188386]; doxorubicin [PMID 16322899, 29803840, 37062353]; fatty acid [PMID 24648896]; ferrous ammonium sulfate (anhydrous) [PMID 17965850]; flavonol [PMID 17458902]; formaldehyde [PMID 20655997, 27664576]; fulvestrant [PMID 15072547, 19879930, 31646340]; genistein [PMID 22228119, 23933164]; hexachlorobenzene [PMID 16237195, 19879930]; hexadecanoic acid [PMID 25109277, 25815690, 30362509]; hydroquinone [PMID 31256213]; leflunomide [PMID 28988120]; mercury dibromide [PMID 26272509, 27188386]; metformin [PMID 19328476, 30914352, 30928401, 36764371]; methamphetamine [PMID 31270305]; methylarsonous acid [PMID 24625837].
IRS1 is affected by methylmercury chloride [PMID 23179753, 26272509, 27188386, 28001369]; microcystin-LR [PMID 28984034, 31714646, 32073747]; miquelianin [PMID 23504962]; mono(2-ethylhexyl) phthalate [PMID 31228551]; nickel atom [PMID 25583101]; oligosaccharide [PMID 31181236]; p-Coumaric acid [PMID 34342938]; p-coumaric acid [PMID 34342938]; paracetamol [PMID 21420995, 22230336, 33387578]; permethrin [PMID 28866332]; pesticide [PMID 28396702]; phenylmercury acetate [PMID 26272509, 27188386]; picoxystrobin [PMID 33512557]; procyanidin B1 [PMID 34342938]; progesterone [PMID 15949379]; quercetin [PMID 12653748, 21632981, 23504962, 24648896]; rutin [PMID 20015448]; sirolimus [PMID 16227402, 17908691, 18303120, 20936651, 28984034]; sodium arsenite [PMID 22285432, 24570342, 29361514, 29526746, 29763682, 33743404 and 1 more]; sucrose; sunitinib [PMID 31533062]; superoxide [PMID 17908691]; tamoxifen [PMID 14699072]; taurine [PMID 30362509]; temozolomide [PMID 31758290].
IRS1 is affected by testosterone [PMID 19328476]; thapsigargin [PMID 22378314]; theophylline [PMID 16083514]; trichostatin A [PMID 24935251, 26272509, 27188386]; tunicamycin [PMID 22378314]; urethane [PMID 28818685]; valproic acid [PMID 23179753, 26272509, 27188386]; vanillic acid [PMID 36764371]; wortmannin [PMID 20936651].
IRS1 is in a complex with AKT1; GSK3B; IGF1R [PMID 16621671]; PIK3R1 [PMID 11604231, 11897402, 16621671, 17097148].